MNXR166120: glucuronosyltransferase

Reaction: UDP + acceptor beta-D-glucuronoside = UDP-alpha-D-glucuronate + glucuronate acceptor
Not balanced or not checked.
Compounds:
- UDP (MNXM1102128; chebi:58223), C9H11N2O12P2, charge -3, SMILES O=C1C=CN([C@@H]2O[C@H](COP(=O)([O-])OP(=O)([O-])[O-])[C@@H](O)[C@H]2O)C(=O)N1
- acceptor beta-D-glucuronoside (MNXM166849; chebi:132367), C6H8O6*, charge -1, SMILES [*][C@@H]1O[C@H](C(=O)[O-])[C@@H](O)[C@H](O)[C@H]1O
- UDP-alpha-D-glucuronate (MNXM1104890; chebi:58052), C15H19N2O18P2, charge -3, SMILES O=C1C=CN([C@@H]2O[C@H](COP(=O)([O-])OP(=O)([O-])O[C@H]3O[C@H](C(=O)[O-])[C@@H](O)[C@H](O)[C@H]3O)[C@@H](O)[C@H]2O)C(=O)N1
- glucuronate acceptor (MNXM525956; chebi:132368), H4*, charge 0, SMILES [H][*]([H])([H])[H]
EC numbers: 2.4.1.17 (glucuronosyltransferase)

The same reaction in each source database:
- Rhea 21032: glucuronate acceptor + UDP-alpha-D-glucuronate = acceptor beta-D-glucuronoside + UDP + H(+)
